Glycogen synthesis and degradation
Organism: Homo sapiens. WikiPathways WP500.
Classified as: glycogen degradation pathway; glycogen metabolic pathway

Glycogen is a very large, branched polymer of glucose residues. Within skeletal muscle and liver glucose is stored as glycogen. In the liver, glycogen synthesis and degradation are regulated to maintain blood-glucose levels as required to meet the needs of the organism as a whole. In contrast, in muscle, these processes are regulated to meet the energy needs of the muscle itself. 

'''Glycogen synthesis''' is, unlike its breakdown, endergonic. This means that glycogen synthesis requires the input of energy. Energy for glycogen synthesis comes from UTP, which reacts with glucose-1-phosphate, forming UDP-glucose, in reaction catalyzed by UDP-glucose pyrophosphorylase. Glycogen is synthesized from monomers of UDP-glucose by the enzyme glycogen synthase, which progressively lengthens the glycogen chain with (a1->4) bonded glucose. As glycogen synthase can only lengthen an existing chain, the protein glycogenin is needed to initiate the synthesis of glycogen. The glycogen-branching enzyme, amylo (a1->4) to (a1->6) transglycosylase, catalyzes the transfer of a terminal fragment of 6-7 glucose residues from a nonreducing end to the C-6 hydroxyl group of a glucose residue deeper into the interior of the glycogen molecule. The branching enzyme can act upon only a branch having at least 11 residues, and the enzyme may transfer to the same glucose chain or adjacent glucose chains.

'''Glycogen degradation''' consists of three steps: (1) the release of glucose 1-phosphate from glycogen, (2) the remodeling of the glycogen substrate to permit further degradation, and (3) the conversion of glucose 1-phosphate into glucose 6-phosphate for further metabolism.

Information partly derived from "Biochemistry" by Stryer and Wikipedia.

Proteins on this pathway have targeted assays available via the CPTAC Assay Portal

Interactions (the order is not curated; it follows the arrows of the diagram):
1. cAMP leads to (PHKB, PHKG2, CALM1, PHKA1, CALM3, CALM2, PHKA2, PHKG1) (dashed line)
2. (PHKB, PHKG2, CALM1, PHKA1, CALM3, CALM2, PHKA2, PHKG1) leads to (PYGM, PYGB, PYGL)
3. (PHKB, PHKG2, CALM1, PHKA1, CALM3, CALM2, PHKA2, PHKG1) inhibits (GYS2, GYS1)
4. Glycogen (n+1) leads to Glycogen
5. Glycogen (n+1) leads to D-Glucose (catalysed by AGL)
6. Glycogen leads to Glucose 1-phosphate (catalysed by (PYGM, PYGB, PYGL))
7. Glucose 1-phosphate leads to Glucose-6-phosphate (2-) (catalysed by PGM1)
8. Glucose-6-phosphate (2-) leads to [Glycolysis] (dashed line)
9. D-Glucose is converted to Glucose-6-phosphate (2-) (catalysed by (HKDC1, HK1, HK2, HK3))
10. (GSK3A, GSK3B) inhibits (GYS2, GYS1)
11. (PPP2CB, PPP2R5B, PPP2R5C, PPP2R2C, PPP2R3A, PPP2R1A, PPP2R5E, PPP2CA, PPP2R5D, PPP2R2B, PPP2R5A, PPP2R3B, PPP2R2A, PPP2R1B, PPP2R4 (PTPA)) inhibits (PYGM, PYGB, PYGL)
12. (PPP2CB, PPP2R5B, PPP2R5C, PPP2R2C, PPP2R3A, PPP2R1A, PPP2R5E, PPP2CA, PPP2R5D, PPP2R2B, PPP2R5A, PPP2R3B, PPP2R2A, PPP2R1B, PPP2R4 (PTPA)) leads to (GYS2, GYS1)
13. Glucose-1-phosphate leads to UDP-glucose (catalysed by UGP2)
14. UDP-glucose leads to Glycogen (n+1) (catalysed by (GYG (GYG1), GYG2), (GYS2, GYS1))
15. Glycogen (n+1) leads to Glycogen (promoted by GBE1)
16. Glycogen is converted to Glucose-1-phosphate (catalysed by (PYGM, PYGL, PYGB) (itself inhibited by D-Glucose))

Genes and proteins (40): PYGM, PPP2CB, PHKB, GYS2, PPP2R5B, PHKG2, PPP2R5C, CALM1, PHKA1, PPP2R2C, PYGB, UGP2, HKDC1, PYGL, GYS1, GSK3A, PPP2R3A, GYG1, PPP2R1A, CALM3, PPP2R5E, PPP2CA, GYG2, PPP2R5D, PPP2R2B, AGL, PPP2R5A, CALM2, PPP2R3B, PHKA2, PPP2R2A, GSK3B, HK1, PHKG1, PPP2R1B, GBE1, PGM1, PTPA, HK2, HK3

Metabolites: Glycogen (CAS 9005-79-2), cAMP (HMDB0000058), Glycogen (n+1) (CAS 9005-79-2), Glucose-1-phosphate (CAS 59-56-3), UDP-glucose (HMDB0000286), Glucose 1-phosphate (HMDB0001586), D-Glucose (HMDB0000122), Glucose-6-phosphate (2-) (CHEBI:75052)

Linked pathways: Glycolysis
Diagram labels: Synthesis; Phosphorylase kinase; Degradation; Glycogen phosphorylase; Liver; Muscle; Brain; Ser/Thr protein phosphatase 2A; Hexokinase
Notes on components:
- PYGM: "PYG, muscle form" originally
- HKDC1: expression pharynx, thymus, colon, esophagus, and eye tissue
- PYGL: "PYG, liver form" originally
- PYGB: "PYG, brain form" originally
- HK1: "Hexokinase-1 (Brain)" originally
- HK2: "Hexokinase-2 (muscle)" originally
- HK3: predominant hexokinase in myeloid cells, particularly granulocytes. "Hexokinase-3" originally.
References:
- Salway, Jack G (2016) Metabolism at a Glance John Wiley & Sons. ISBN 9780470674710
- Moses SW et al. (1972) Glycogen metabolism in the normal red blood cell. Blood. PMID 5083874